Operon: natA to natB operon
Species: Bacillus subtilis 168
Database: SubtiWiki

Genes in order:
1. natA (BSU_02750): Na+ ABC transporter (export) (ATP-binding protein)
2. natB (BSU_02760): Na+ ABC transporter (export) (membrane protein)

Activated by: natR
